Reaction: Extracellular lipopolysaccharide group O:28ab with a very long O antigen polysaccharide [side 1] = Extracellular lipopolysaccharide group O:28ab with a very long O antigen polysaccharide [side 2]
Mass and charge balanced. Transport between compartments.
Compounds:
- Extracellular lipopolysaccharide group O:28ab with a very long O antigen polysaccharide (MNXM1092101; biggM:LPS28ab_VL)

The same reaction in each source database:
- BiGG: Extracellular lipopolysaccharide group O:28ab with a very long O antigen polysaccharide [model boundary] = Extracellular lipopolysaccharide group O:28ab with a very long O antigen polysaccharide [extracellular]
- BiGG: Extracellular lipopolysaccharide group O:28ab with a very long O antigen polysaccharide [extracellular] = Extracellular lipopolysaccharide group O:28ab with a very long O antigen polysaccharide [periplasm]

Names: Lipopolysaccharide with a very long O-antigenconsisting of 15 repeat unitsgroup O:28ab export; Lipopolysaccharide with very long O-antigen consisting of 100 repeat units group O:28ab lpt translocase via ATP binding cassette

Source identifiers: BiGG EX_LPS28ab_VL_e, BiGG LPS28abTVL
MetaNetX MNXR156487
